Regulon: AouR regulon
Organism: Bifidobacterium dentium Bd1
Source: RegPrecise 3
Regulator type: Transcription factor
Size: 6 genes in 3 operons
Method: comparative genomics reconstruction; positions are relative to the first gene's start codon
Biological process: Arabinose oligosaccharide utilization
Regulator family: LacI
Regulator locus tag: BDP_1707
Regulog: AouR - Bifidobacteriaceae

Regulated operons:
Operon aouA-aouB-aouC-hypBA1
  Sites: ATATGAAACAGTTTTCGCAT at -274 (score 4.6); TGATGAAATGATTTTGAAAA at -152 (score 4.2)
  aouA (BDP_1706): Arabinose oligosaccharide ABC transporter, sugar-binding protein
  aouB (BDP_1705): Arabinose oligosaccharide ABC transporter, permease protein 1
  aouC (BDP_1704): Arabinose oligosaccharide ABC transporter, permease component 2
  hypBA1 (BDP_1703): Non-reducing end beta-L-arabinofuranosidase (EC 3.2.1.185)
Operon aouR
  Sites: TTTTCAAAATCATTTCATCA at -296 (score 4.2); ATGCGAAAACTGTTTCATAT at -174 (score 4.6)
  aouR (BDP_1707): Arabinose oligosaccharide utilization transcriptional regulator, LacI family
Operon hypBA2
  Sites: AGGAGAAATATTTTTCATAT at -257 (score 4.5); TTGTGAAAAAATTTCGCATC at -196 (score 4.2)
  hypBA2 (BDP_1701): Beta-L-arabinobiosidase (EC 3.2.1.187)
